Organism: Clostridium botulinum (strain Loch Maree / Type A3)

Member: Phosphomethylpyrimidine synthase, gene thiC (CLK_2303), UniProt B1KZJ7, EC 4.1.99.17
  5-amino-1-(5-phospho-beta-D-ribosyl)imidazole + S-adenosyl-L-methionine = 4-amino-2-methyl-5-(phosphooxymethyl)pyrimidine + CO + 5'-deoxyadenosine + formate + L-methionine + 3 H(+) [RHEA:24840]
  Cofactors: [4Fe-4S] cluster
  Function: Catalyzes the synthesis of the hydroxymethylpyrimidine phosphate (HMP-P) moiety of thiamine from aminoimidazole ribotide (AIR) in a radical S-adenosyl-L-methionine (SAM)-dependent reaction.
  Evidence for the pathway: by sequence model

Sub-pathway: 4-methyl-5-(2-phosphoethyl)-thiazole from 5-(2-hydroxyethyl)-4-methylthiazole
Step 1 of 1: Hydroxyethylthiazole kinase 1, gene thiM1 (CLK_1695), UniProt B1KW01, EC 2.7.1.50
  5-(2-hydroxyethyl)-4-methylthiazole + ATP = 4-methyl-5-(2-phosphooxyethyl)-thiazole + ADP + H(+) [RHEA:24212]
  Cofactors: Mg(2+)
  Evidence for the pathway: by sequence model
Step 1 of 1: Hydroxyethylthiazole kinase 2, gene thiM2 (CLK_3653), UniProt B1KV13, EC 2.7.1.50
  5-(2-hydroxyethyl)-4-methylthiazole + ATP = 4-methyl-5-(2-phosphooxyethyl)-thiazole + ADP + H(+) [RHEA:24212]
  Cofactors: Mg(2+)
  Evidence for the pathway: by sequence model

Sub-pathway: thiamine phosphate from 4-amino-2-methyl-5-diphosphomethylpyrimidine and 4-methyl-5-(2-phosphoethyl)-thiazole
Step 1 of 1: Thiamine-phosphate synthase, gene thiE (CLK_3652), UniProt B1KV12, EC 2.5.1.3
  2-[(2R,5Z)-2-carboxy-4-methylthiazol-5(2H)-ylidene]ethyl phosphate + 4-amino-2-methyl-5-(diphosphooxymethyl)pyrimidine + 2 H(+) = thiamine phosphate + CO2 + diphosphate [RHEA:47844]
  2-(2-carboxy-4-methylthiazol-5-yl)ethyl phosphate + 4-amino-2-methyl-5-(diphosphooxymethyl)pyrimidine + 2 H(+) = thiamine phosphate + CO2 + diphosphate [RHEA:47848]
  4-methyl-5-(2-phosphooxyethyl)-thiazole + 4-amino-2-methyl-5-(diphosphooxymethyl)pyrimidine + H(+) = thiamine phosphate + diphosphate [RHEA:22328]
  Cofactors: Mg(2+)
  Function: Condenses 4-methyl-5-(beta-hydroxyethyl)thiazole monophosphate (THZ-P) and 2-methyl-4-amino-5-hydroxymethyl pyrimidine pyrophosphate (HMP-PP) to form thiamine monophosphate (TMP).
  Evidence for the pathway: by sequence model

Pathway: thiamine diphosphate biosynthesis (cofactor biosynthesis) in Clostridium botulinum (strain Loch Maree / Type A3).
